# Targets of MSN2

Organism: Saccharomyces cerevisiae S288C
Source: Saccharomyces Genome Database

Activated targets (8):
- TPS1 (YBR126C), alpha,alpha-trehalose-phosphate synthase (UDP-forming) TPS1: Northern assay, cellular response to heat; Northern assay
- RTN2 (YDL204W), Rtn2p: Northern assay, cellular response to salt stress
- CTT1 (YGR088W), catalase T: Northern assay, cellular response to heat; Northern assay, cellular response to hydrogen peroxide; Northern assay
- SPS100 (YHR139C), Sps100p: Northern assay, cellular response to salt stress
- YHR140W, uncharacterized protein: Northern assay, cellular response to salt stress
- ALD3 (YMR169C), aldehyde dehydrogenase (NAD(+)) ALD3: Northern assay, cellular response to heat
- PNS1 (YOR161C), Pns1p: Northern assay, cellular response to heat
- GRE1 (YPL223C), Gre1p: Northern assay, cellular response to salt stress

Targets with no stated sign (1):
- PHM8 (YER037W), bifunctional nucleotidase/lysophosphatidic acid phosphatase: chromatin immunoprecipitation-qPCR, cellular response to salt stress

Regulator gene: YMR037C, stress-responsive transcriptional activator MSN2
